Olfr972 (MGI:MGI:3030806)
Organism: Mus musculus
Type: Gene Ontology causal activity model

Annotated activities:
- Or8g55 acts causally upstream of or within sensory perception of smell [PMID 14611657]
- Or8g55 acts causally upstream of or within G protein-coupled receptor signaling pathway [PMID 14611657]
- Or8g55 has olfactory receptor activity [PMID 14611657]
Other statements:
- Or8g55 (located in membrane) [PMID 14611657]